Ubiquitin E3 ligase (SKP1A, BTRC, CUL1)
Homo sapiens, CORUM

The SKP1A-BTRC-CUL1 complex is responsible for proteasome-mediated degradation of IkappB(alpha) required for NFkappB activation (PMID:9990852). The complex plays essential roles in a variety of biological processes, including also innate immune response. Viruses have evolved several strategies to evade the immune system of the host. Infection with porcine rotavirus strain OSU leads to inhibition of NFkappaB activation by inducing proteasome-dependent degradation of BTRC protein leading to impaired SKP1A-BTRC-CUL1 complex formation. (PMID: 19180189)

Synonyms: SCF(beta-TrCP) complex; SKP1-CUL1-beta-TrCP complex; SKP1-CUL1-BTRC1 complex
Functions: protein ubiquitination; modulation by virus of host process; positive regulation of canonical NF-kappaB signal transduction; proteasome-mediated ubiquitin-dependent protein catabolic process; innate immune response; positive regulation of NF-kappaB transcription factor activity; defense response to virus
Cell line: HEK293T cells
Purification: anti tag coimmunoprecipitation
Reference: PMID 9990852

Subunits (3):
- BTRC (beta-transducin repeat containing E3 ubiquitin protein ligase): F-box/WD repeat-containing protein 1A
- SKP1 (S-phase kinase associated protein 1): S-phase kinase-associated protein 1
- CUL1 (cullin 1): Cullin-1
